L-isoleucine biosynthesis in Pelobacter propionicus (strain DSM 2379 / NBRC 103807 / OttBd1)

Class: Amino-acid biosynthesis

Sub-pathway: L-isoleucine from 2-oxobutanoate
Step 2 of 4: Ketol-acid reductoisomerase (NADP(+)), gene ilvC (Ppro_2555), UniProt A1AS39, EC 1.1.1.86
  (2R)-2,3-dihydroxy-3-methylbutanoate + NADP(+) = (2S)-2-acetolactate + NADPH + H(+) [RHEA:22068]
  (2R,3R)-2,3-dihydroxy-3-methylpentanoate + NADP(+) = (S)-2-ethyl-2-hydroxy-3-oxobutanoate + NADPH + H(+) [RHEA:13493]
  Cofactors: Mg(2+)
  Function: Involved in the biosynthesis of branched-chain amino acids (BCAA). Catalyzes an alkyl-migration followed by a ketol-acid reduction of (S)-2-acetolactate (S2AL) to yield (R)-2,3-dihydroxy-isovalerate. In the isomerase reaction, S2AL is rearranged via a Mg-dependent methyl migration to produce 3-hydroxy-3-methyl-2-ketobutyrate (HMKB). In the reductase reaction, this 2-ketoacid undergoes a metal-dependent reduction by NADPH to yield (R)-2,3-dihydroxy-isovalerate.
  Evidence for the pathway: by sequence model
Step 3 of 4: Dihydroxy-acid dehydratase, gene ilvD (Ppro_2559), UniProt A1AS43, EC 4.2.1.9
  (2R)-2,3-dihydroxy-3-methylbutanoate => 3-methyl-2-oxobutanoate + H2O [RHEA:24809]
  (2R,3R)-2,3-dihydroxy-3-methylpentanoate => (S)-3-methyl-2-oxopentanoate + H2O [RHEA:27694]
  Cofactors: [2Fe-2S] cluster, Mg(2+)
  Evidence for the pathway: by sequence model
